CDK5R1: innate immunity interactions
Curated in InnateDB. Organism: Homo sapiens.

CDK5R1 interacts with EGR1 (physical association; EGR1 dna, CDK5R1 dna). electrophoretic mobility supershift assay, myeloblast, promyelocytic leukemia cell line, PMID 15289351